Glycine biosynthesis in Xylella fastidiosa (strain 9a5c)

Class: Amino-acid biosynthesis

Sub-pathway: glycine from L-serine
Step 1 of 1: Serine hydroxymethyltransferase, gene glyA (XF_0946), UniProt Q9PET2, EC 2.1.2.1
  (6R)-5,10-methylene-5,6,7,8-tetrahydrofolate + glycine + H2O = (6S)-5,6,7,8-tetrahydrofolate + L-serine [RHEA:15481]
  Cofactors: pyridoxal 5'-phosphate
  Location: Cytoplasm
  Evidence for the pathway: by sequence model
